SUF17 (SGD:S000006587)
Organism: Saccharomyces cerevisiae S288C
Type: Gene Ontology causal activity model

Annotated activities:
- SUF17 acts in regulation of translation in response to stress [direct assay: PMID 27609601]
- SUF17 acts in translational elongation [curator inference: PMID 9023104]
- SUF17 has ribosome binding [direct assay: PMID 27609601]
- SUF17 has translation repressor activity [direct assay: PMID 27609601]
- SUF17 has triplet codon-amino acid adaptor activity [match to sequence model: PMID 9023104]
Other statements:
- SUF17 (located in cytosol) [curator inference: PMID 9023104]